# (Gal)1 (GalNAc)1 (GlcNAc)1 (Ser)1
KEGG glycan G12341

Properties:
- Mass: 568.5 (Ser)
- Composition: (Gal)1 (GalNAc)1 (GlcNAc)1 (Ser)1

Cross-references:
- CCSD
- GlyTouCan: G43079BH
- JCGGDB: JCGG-STR007743
